KDM4A (lysine demethylase 4A)
Homo sapiens, CollecTRI2

Regulator class: candidate transcription cofactor
Content: signed links from curated resources and from text mining of abstracts (ExTRI2); counts in brackets are statements of an increase or a decrease

Activated targets (50):
- ADAM12 (ADAM metallopeptidase domain 12): ExTRI2; PMID 23603248
- ADAM19 (ADAM metallopeptidase domain 19): ExTRI2; PMID 36890812
- AMOT (angiomotin): ExTRI2; PMID 34111227
- AR (androgen receptor): ExTRI2 (2 up, 0 down); PMID 26397136, 17555712
- BCL2 (BCL2 apoptosis regulator): ExTRI2; PMID 30720092
- BDNF (brain derived neurotrophic factor): ExTRI2 (4 up, 0 down); PMID 29054488, 24747049
- BGLAP (bone gamma-carboxyglutamate protein): ExTRI2; PMID 33187585
- BHLHE40 (basic helix-loop-helix family member e40): ExTRI2; PMID 36890812
- CCDC8 (coiled-coil domain containing 8 subunit of 3M complex): ExTRI2; PMID 31677131
- CCND1 (cyclin D1): ExTRI2 (3 up, 1 down); PMID 22948256, 26530537, 34011940, 25193078
- CDH5 (cadherin 5): ExTRI2 (2 up, 0 down); PMID 26120059
- CDKN2A (cyclin dependent kinase inhibitor 2A): ExTRI2; PMID 26868148
- CEBPA (CCAAT enhancer binding protein alpha): ExTRI2; PMID 31515577
- CXCL3 (C-X-C motif chemokine ligand 3): ExTRI2 (3 up, 0 down); PMID 38008899
- CXCL8 (C-X-C motif chemokine ligand 8): ExTRI2 (3 up, 0 down); PMID 32173334
- DDIT4 (DNA damage inducible transcript 4): ExTRI2; PMID 34385569
- DEPTOR (DEP domain containing MTOR interacting protein): ExTRI2; PMID 27624942
- DLX5 (distal-less homeobox 5): ExTRI2 (3 up, 0 down); PMID 33002480, 35840414
- ESR1 (estrogen receptor 1): ExTRI2; PMID 22948256
- FHL1 (four and a half LIM domains 1): ExTRI2 (2 up, 0 down); PMID 21555854
- FOSL1 (FOS like 1, AP-1 transcription factor subunit): ExTRI2; PMID 23633675
- HIF1A (hypoxia inducible factor 1 subunit alpha): ExTRI2 (2 up, 1 down); PMID 28894274, 34385569, 36174675, 35287356
- IL17A (interleukin 17A): ExTRI2; PMID 27931518
- IL1B (interleukin 1 beta): ExTRI2; PMID 33402077
- IL6 (interleukin 6): ExTRI2 (6 up, 0 down); PMID 32173334, 28511912
- IRX2 (iroquois homeobox 2): ExTRI2 (3 up, 0 down); PMID 36181956
- KDR (kinase insert domain receptor): ExTRI2 (2 up, 0 down); PMID 26120059
- KLF7 (KLF transcription factor 7): ExTRI2; PMID 36890812
- KLK3 (kallikrein related peptidase 3): ExTRI2; PMID 17555712
- LDHA (lactate dehydrogenase A): ExTRI2 (2 up, 0 down); PMID 28693517
- MIR150 (microRNA 150): ExTRI2; PMID 26498874
- MIR302C (microRNA 302c): ExTRI2; PMID 26094604
- MIR372 (microRNA 372): ExTRI2 (2 up, 0 down); PMID 28467776
- MMP1 (matrix metallopeptidase 1): ExTRI2 (4 up, 0 down); PMID 37870957, 29393482, 34367411, 33174020
- MMP7 (matrix metallopeptidase 7): ExTRI2; PMID 29393482
- MYC (MYC proto-oncogene, bHLH transcription factor): ExTRI2 (2 up, 0 down); PMID 33002480, 26397136, 35840414
- NANOG (Nanog homeobox): ExTRI2; PMID 26094604
- NOTCH1 (notch receptor 1): ExTRI2 (2 up, 0 down); PMID 36592610
- NPPB (natriuretic peptide B): ExTRI2 (2 up, 0 down); PMID 29479368
- PDK1 (pyruvate dehydrogenase kinase 1): ExTRI2; PMID 27626669, 32256210
- PIM1 (Pim-1 proto-oncogene, serine/threonine kinase): ExTRI2; PMID 28467776
- PSMD10 (proteasome 26S subunit, non-ATPase 10): ExTRI2 (3 up, 0 down); PMID 28883898
- ROCK2 (Rho associated coiled-coil containing protein kinase 2): ExTRI2; PMID 37873881
- RUNX2 (RUNX family transcription factor 2): ExTRI2 (2 up, 0 down); PMID 33187585, 30981888
- SFRP4 (secreted frizzled related protein 4): ExTRI2 (3 up, 0 down); PMID 33499717, 31515577
- SOCS1 (suppressor of cytokine signaling 1): ExTRI2 (2 up, 0 down); PMID 33476981
- SOX2 (SRY-box transcription factor 2): ExTRI2; PMID 27099369
- SP7 (Sp7 transcription factor): ExTRI2; PMID 33187585, 28784721
- TNF (tumor necrosis factor): ExTRI2; PMID 33402077
- YAP1 (Yes1 associated transcriptional regulator): ExTRI2 (4 up, 0 down); PMID 27109047, 26731476, 31349968

Repressed targets (32):
- DIRAS3 (DIRAS family GTPase 3): ExTRI2 (0 up, 7 down); PMID 24886710, 27871311, 25193278, 26907765
- WIPI1 (WD repeat domain, phosphoinositide interacting 1): GOA; PMID 25660547
- CDCA2 (cell division cycle associated 2): ExTRI2 (0 up, 2 down); PMID 25193078
- STAT3 (signal transducer and activator of transcription 3): ExTRI2; PMID 25193078
- MYOG (myogenin): ExTRI2 (1 up, 1 down); PMID 21694756, 34011940
- CREBBP (CREB binding lysine acetyltransferase): ExTRI2 (1 up, 1 down); PMID 25193078
- CDKN1B (cyclin dependent kinase inhibitor 1B): ExTRI2; PMID 26397136
- IL13 (interleukin 13): ExTRI2; PMID 35197855
- CDKN1A (cyclin dependent kinase inhibitor 1A): ExTRI2 (0 up, 5 down); PMID 28467776, 22134899, 26530537, 30720092
- CHD5 (chromodomain helicase DNA binding protein 5): ExTRI2 (0 up, 7 down); PMID 23168260, 29682202
- VEGFA (vascular endothelial growth factor A): ExTRI2 (1 up, 1 down); PMID 29383092, 33402077
- MYOD1 (myogenic differentiation 1): ExTRI2; PMID 34011940
- CASP3 (caspase 3): ExTRI2; PMID 30720092
- ZNF420 (zinc finger protein 420): ExTRI2; PMID 25961932
- TNFRSF10B (TNF receptor superfamily member 10b): ExTRI2 (0 up, 4 down); PMID 27612013
- ASCL2 (achaete-scute family bHLH transcription factor 2): ExTRI2 (0 up, 4 down); PMID 16732292, 21768309, 16024779
- MIR34A (microRNA 34a): ExTRI2 (0 up, 2 down); PMID 37165308, 24802408
- BAX (BCL2 associated X, apoptosis regulator): ExTRI2; PMID 30720092
- ATG7 (autophagy related 7): GOA; PMID 25660547
- MTOR (mechanistic target of rapamycin kinase): ExTRI2; PMID 27624942
- TP53 (tumor protein p53): ExTRI2; PMID 32883983, 26904954
- ATG14 (autophagy related 14): GOA; PMID 25660547
- GLB1 (galactosidase beta 1): ExTRI2; PMID 35000672
- FASN (fatty acid synthase): ExTRI2; PMID 36965032
- CCND2 (cyclin D2): ExTRI2 (0 up, 2 down); PMID 25193078
- ARG1 (arginase 1): ExTRI2; PMID 29383092
- TNFSF10 (TNF superfamily member 10): ExTRI2 (0 up, 4 down); PMID 27612013
- SCD (stearoyl-CoA desaturase): ExTRI2; PMID 36965032
- ALKBH5 (alkB homolog 5, RNA demethylase): ExTRI2; PMID 35340126
- MYF5 (myogenic factor 5): ExTRI2; PMID 34011940
- IL6R (interleukin 6 receptor): ExTRI2; PMID 25193078
- BBC3 (BCL2 binding component 3): ExTRI2; PMID 22134899

Targets with no sign in the literature, given a positive sign by the database's default rules (28):
- CCNA2 (cyclin A2): ExTRI2; PMID 33917420
- CDK4 (cyclin dependent kinase 4): ExTRI2; PMID 31624471
- CDK6 (cyclin dependent kinase 6): ExTRI2; PMID 33917420
- DBF4 (DBF4-CDC7 kinase regulatory subunit): ExTRI2; PMID 27341472
- DDIT3 (DNA damage inducible transcript 3): ExTRI2; PMID 27612013
- ETV1 (ETS variant transcription factor 1): ExTRI2; PMID 26731476
- FGF2 (fibroblast growth factor 2): ExTRI2; PMID 24552587
- FOXQ1 (forkhead box Q1): ExTRI2; PMID 33174020
- GFAP (glial fibrillary acidic protein): ExTRI2; PMID 24747049
- HUWE1 (HECT, UBA and WWE domain containing E3 ubiquitin protein ligase 1): ExTRI2; PMID 37873881
- IFNB1 (interferon beta 1): ExTRI2; PMID 24656046
- IL10 (interleukin 10): ExTRI2; PMID 35914074
- KDM4D (lysine demethylase 4D): ExTRI2; PMID 15138608
- KDM4E (lysine demethylase 4E): ExTRI2; PMID 15138608
- LDHB (lactate dehydrogenase B): ExTRI2; PMID 28693517
- LIPE (lipase E, hormone sensitive type): ExTRI2; PMID 24953653
- NPEPPS (aminopeptidase puromycin sensitive): ExTRI2; PMID 27743893
- NPM3 (nucleophosmin/nucleoplasmin 3): ExTRI2; PMID 37870957
- NUDT6 (nudix hydrolase 6): ExTRI2; PMID 24552587
- PDK3 (pyruvate dehydrogenase kinase 3): ExTRI2; PMID 27626669
- PFKL (phosphofructokinase, liver type): ExTRI2; PMID 28693517
- PGAM1 (phosphoglycerate mutase 1): ExTRI2; PMID 28693517
- PNPLA2 (patatin like domain 2, triacylglycerol lipase): ExTRI2; PMID 24953653
- POU5F1 (POU class 5 homeobox 1): ExTRI2; PMID 38184707
- SLC7A11 (solute carrier family 7 member 11): ExTRI2; PMID 33689883
- SNAI2 (snail family transcriptional repressor 2): ExTRI2; PMID 31364745
- TBX21 (T-box transcription factor 21): ExTRI2; PMID 20574068
- TBX6 (T-box transcription factor 6): ExTRI2; PMID 33174020
